Organism: Homo sapiens

Subunits:
Abl interactor 1 (ABI1, UniProt Q8IZP0). May act in negative regulation of cell growth and transformation by interacting with nonreceptor tyrosine kinases ABL1 and/or ABL2. May play a role in regulation of EGF-induced Erk pathway activation. Involved in cytoskeletal reorganization and EGFR signaling. Together with EPS8 participates in transduction of signals from Ras to Rac. In vitro, a trimeric complex of ABI1, EPS8 and SOS1 exhibits Rac specific guanine nucleotide exchange factor (GEF) activity and ABI1 seems to act as an adapter in the complex. Regulates ABL1/c-Abl-mediated phosphorylation of MENA. Recruits WASF1 to lamellipodia and there seems to regulate WASF1 protein level
Protein BRICK1 (BRK1, UniProt Q8WUW1). Involved in regulation of actin and microtubule organization. Part of a WAVE complex that activates the Arp2/3 complex.
Cytoplasmic FMR1-interacting protein 1 (CYFIP1, UniProt Q7L576). Component of the CYFIP1-EIF4E-FMR1 complex which binds to the mRNA cap and mediates translational repression. In the CYFIP1-EIF4E-FMR1 complex this subunit is an adapter between EIF4E and FMR1. Promotes the translation repression activity of FMR1 in brain probably by mediating its association with EIF4E and mRNA. Involved in formation of membrane ruffles and lamellipodia protrusions and in axon outgrowth. Binds to F-actin but not to RNA. Regulator of epithelial morphogenesis. May act as an invasion suppressor in cancers
Nck-associated protein 1 (NCKAP1, UniProt Q9Y2A7). Part of the WAVE complex that regulates lamellipodia formation. The WAVE complex regulates actin filament reorganization via its interaction with the Arp2/3 complex. Actin remodeling activity is regulated by RAC1.
Wiskott-Aldrich syndrome protein family member 2 (WASF2, UniProt Q9Y6W5). Downstream effector molecule involved in the transmission of signals from tyrosine kinase receptors and small GTPases to the actin cytoskeleton. Promotes formation of actin filaments. Part of the WAVE complex that regulates lamellipodia formation. The WAVE complex regulates actin filament reorganization via its interaction with the Arp2/3 complex.

Enzyme or complex: Wave-2 complex